Therapeutic Category of Drugs in Japan (part 1 of 5)
KEGG BRITE hierarchy br08301

1 Agents affecting nervous system and sensory organs
11 Agents affecting central nervous system
  111 General anesthetics
    1111 Hydrocarbons
    1112 Halogenated hydrocarbons
    1113 Halogenated alcohols
    1114 Ethers
    1115 Barbiturates and thiobarbiturates
      D00714 Thiopental sodium (JP19/USP/INN)
      D00713 Thiamylal sodium (JP19)
    1116 Nitrous oxides
      D00102 Nitrous oxide (JP19/USP)
    1119 Others
      D00545 Isoflurane (JP19/USP/INN)
      D00546 Desflurane (JAN/USP/INN)
      D00547 Sevoflurane (JP19/USAN/INN)
      D00711 Ketamine hydrochloride (JP19/USP)
      D00549 Propofol (JAN/USP/INN)
      D00308 Droperidol (JP19/USP/INN)
      D10194 Remimazolam besylate (USAN); Remimazolam besilate (JAN)
  112 Hypnotics and sedatives, anxiolytics
    1121 Organic bromines
    1122 Meprobamates
    1123 Chloral hydrates
      D00265 Chloral hydrate (JP19/USP)
      D00388 Triclofos sodium (JP19/USAN)
    1124 Benzodiazepins
      D00293 Diazepam (JP19/USP/INN)
      D00267 Chlordiazepoxide (JP19/USP/INN)
      D01292 Medazepam (JP19/INN)
      D00694 Clorazepate dipotassium (JP19/USP)
      D00365 Lorazepam (JP19/USP/INN)
      D01245 Bromazepam (JP19/USAN/INN)
      D00225 Alprazolam (JP19/USP/INN)
      D01293 Ethyl loflazepate (JP19/INN)
      D01268 Cloxazolam (JP19/INN)
      D01254 Tofisopam (JP19/INN)
      D01316 Mexazolam (JAN/INN)
      D01408 Flurazepam hydrochloride (JP19)
      D00531 Nitrazepam (JP19/USAN/INN)
      D01230 Flunitrazepam (JP19/USAN/INN)
      D00311 Estazolam (JP19/USP/INN)
      D00387 Triazolam (JP19/USP/INN)
      D01657 Lormetazepam (JAN/USAN/INN)
      D00550 Midazolam (JAN/USP/INN)
      D01744 Brotizolam (JP19/USAN/INN)
      D00457 Quazepam (JAN/USP/INN)
      D01278 Oxazolam (JP19/INN)
      D01286 Flutazolam (JAN/INN)
      D01758 Haloxazolam (JP19/INN)
    1125 Barbiturates and thiobarbiturates
      D00506 Phenobarbital (JP19/USP/INN)
      D00701 Phenobarbital sodium (JAN/USP/INN)
      D02253 Pentobarbital calcium (JP19)
    1126 Bromides
      D01731 Potassium bromide (JP19/USP)
      D02055 Sodium bromide (JP19)
    1127 Angelica root and Cnidium rhizome
    1129 Others
      D01372 Zopiclone (JP19/INN)
      D00706 Zolpidem tartrate (JP19/USP)
      D02624 Eszopiclone (JAN/USP/INN)
      D01205 Dexmedetomidine hydrochloride (JAN/USP)
      D01221 gamma Oryzanol (JAN)
      D01564 Rilmazafone hydrochloride hydrate (JP19)
      D01992 Tandospirone citrate (JAN/USAN)
  113 Antiepileptics
    1131 Phenacemides
      D01409 Acetylpheneturide (JAN)
    1132 Hydantoins
      D00708 Ethotoin (JAN/USP/INN)
      D00512 Phenytoin (JP19/USP/INN)
      D02103 Phenytoin sodium (USP); Phenytoin sodium for injection (JP19)
      D07595 Fosphenytoin sodium hydrate (JAN)
    1133 Oxazolidines
      D00392 Trimethadione (JP19/INN)
    1134 Barbiturates
      D00506 Phenobarbital (JP19/USP/INN)
    1135 Primidones
      D00474 Primidone (JP19/USP/INN)
    1136 Aminobutyrates
    1137 Sulfonamides
      D01787 Sulthiame (USAN); Sultiame (JP19)
    1139 Others
      D04148 Fenfluramine hydrochloride (JAN/USAN)
      D00332 Gabapentin (JAN/USP/INN)
      D00701 Phenobarbital sodium (JAN/USP/INN)
      D07583 Phenytoin and phenobarbital
      D00539 Ethosuximide (JP19/USP/INN)
      D00280 Clonazepam (JP19/USP/INN)
      D00252 Carbamazepine (JP19/USP/INN)
      D05775 Rufinamide (JAN/USP/INN)
      D00710 Valproate sodium (USAN); Sodium valproate (JP19)
      D00535 Vigabatrin (JAN/USP/INN)
      D00354 Lamotrigine (JAN/USP/INN)
      D00537 Topiramate (JAN/USP/INN)
      D00709 Levetiracetam (JP19/USP/INN)
      D00538 Zonisamide (JP19/USP/INN)
      D05928 Stiripentol (JAN/USAN/INN)
      D07299 Lacosamide (JAN/USAN/INN)
      D10780 Perampanel hydrate (JAN)
      D08879 Brivaracetam (JAN/USAN/INN)
      D00293 Diazepam (JP19/USP/INN)
      D00365 Lorazepam (JP19/USP/INN)
      D01253 Clobazam (JAN/USAN/INN)
      D00531 Nitrazepam (JP19/USAN/INN)
      D00550 Midazolam (JAN/USP/INN)
      D01731 Potassium bromide (JP19/USP)
      D02055 Sodium bromide (JP19)
  114 Antipyretics and analgesics, anti-inflammatory agents
    1141 Anilines
      D00151 Mefenamic acid (JP19/USP/INN)
      D00217 Acetaminophen (JP19/USP); Paracetamol (INN)
    1142 Benzydamines
    1143 Salicylates
      D00109 Aspirin (JP19/USP); Aspalon (JAN)
      D00566 Sodium salicylate (JP19/USP)
      D01466 Ethenzamide (JP19/INN)
      D04022 Sodium salicylate, dibucaine hydrocholoride and calcium bromide
    1144 Pyrazolones
    1145 Indomethacins
      D00141 Indomethacin (USP); Indometacin (JP19/INN)
      D01565 Indometacin farnesil (JAN)
      D01582 Acemetacin (JP19/INN)
    1146 Pyrabital complexes
    1147 Phenylacetates
      D00904 Diclofenac sodium (JP19/USP)
    1148 Basic antiinflammatory analgesics
      D01341 Tiaramide hydrochloride (JP19/USAN)
    1149 Others
      D00126 Ibuprofen (JP19/USP/INN)
      D00118 Naproxen (JP19/USP/INN)
      D00567 Celecoxib (JP19/USP/INN)
      D00315 Etodolac (JP19/USP/INN)
      D00127 Piroxicam (JP19/USP/INN)
      D01866 Lornoxicam (JP19/USAN/INN)
      D00969 Meloxicam (JAN/USP/INN)
      D00132 Ketoprofen (JP19/USP/INN)
      D00330 Flurbiprofen (JP19/USP/INN)
      D01475 Flurbiprofen axetil (JAN)
      D00463 Oxaprozin (JP19/USP/INN)
      D01709 Loxoprofen sodium hydrate (JP19)
      D00425 Nabumetone (JP19/USP/INN)
      D00498 Pentazocine (JP19/USP/INN)
      D02227 Pentazocine hydrochloride (JAN/USP)
      D00836 Buprenorphine hydrochloride (JP19/USP)
      D07132 Buprenorphine (JAN/INN)
      D09999 Tramadol hydrochloride and acetaminophen
      D01355 Tramadol hydrochloride (JP19/USP)
      D03976 Isopropylantipyrine, allyl isopropyl acetyl urea, acetaminophen and anhydrous caffeine
      D07585 Isopropylantipyrine, ergotamine tartrate and anhydrous caffeine
      D01902 Fonazine mesylate (USAN); Dimetotiazine mesilate (JAN)
      D01395 Actarit (JAN/INN)
      D01547 Zaltoprofen (JP19/INN)
      D01661 Bucolome (JAN/INN)
      D04011 Chondroitin sulfate sodium and sodium salicylate
      D04022 Sodium salicylate, dibucaine hydrocholoride and calcium bromide
      D07611 Simetride and anhydrous caffeine
      D07630 Neurotropin (JAN)
  115 Stimulants
    1151 Amphetamines
      D02242 Methamphetamine hydrochloride (JP19/USP)
    1152 Yohimbines
    1153 Bemegrides
    1154 Alkaloids
    1159 Others
  116 Antiparkinsonian agents
    1161 Amantadines
      D00777 Amantadine hydrochloride (JP19/USP)
    1162 Biperidens
      D02246 Biperiden hydrochloride (JP19/USP)
      D02247 Biperiden lactate (JAN/USP)
    1163 Profenamines
    1164 Levodopas
      D00059 Levodopa (JP19/USP/INN)
    1169 Others
      D01277 Droxidopa (JP19/USAN/INN)
      D03290 Promethazine methylenedisalicylate (JAN)
      D00780 Bromocriptine mesylate (USP); Bromocriptine mesilate (JP19)
      D00987 Cabergoline (JP19/USP/INN)
      D02004 Apomorphine hydrochloride (USP); Apomorphine hydrochloride hydrate (JAN)
      D00538 Zonisamide (JP19/USP/INN)
      D00787 Trihexyphenidyl hydrochloride (JP19/USP)
      D00253 Carbidopa hydrate and levodopa
      D02135 Levodopa and benserazide hydrochloride
      D10293 Carbidopa, levodopa and entacapone
      D12494 Foslevodopa and foscarbidopa
      D00502 Pergolide mesylate (USP); Pergolide mesilate (JAN)
      D00784 Ropinirole hydrochloride (JAN/USP)
      D00559 Pramipexole dihydrochloride (USP); Pramipexole hydrochloride hydrate (JAN)
      D05768 Rotigotine (JAN/USAN/INN)
      D00785 Selegiline hydrochloride (JAN/USP)
      D02562 Rasagiline mesylate (USAN); Rasagiline mesilate (JAN)
      D10191 Safinamide mesylate (USAN); Safinamide mesilate (JAN)
      D00781 Entacapone (JP19/USP/INN)
      D10825 Opicapone (JAN/USAN/INN)
      D04641 Istradefylline (JAN/USAN/INN)
      D01231 Piroheptine hydrochloride (JAN)
  117 Psychotropics
    1171 Chlorpromazines
      D00789 Chlorpromazine hydrochloride (JP19/USP)
      D04034 Chlorpromazine phenolphthalinate (JAN)
    1172 Phenothiazines
      D01520 Levomepromazine hydrochloride (JAN/USAN)
      D02248 Levomepromazine maleate (JP19/USAN)
      D00793 Fluphenazine decanoate (JAN/USP)
      D02163 Fluphenazine maleate (JAN)
      D00503 Perphenazine (JP19/USP/INN)
      D02037 Perphenazine maleate (JP19)
      D04038 Perphenazine fendizoate (JAN)
      D04965 Perphenazine hydrochloride
      D00479 Prochlorperazine maleate (JP19/USP)
      D02022 Prochlorperazine mesilate (JAN)
      D01485 Propericiazine (JAN)
    1173 MAO inhibitors
    1174 Imipramines
      D00815 Imipramine hydrochloride (JP19/USP)
      D00811 Clomipramine hydrochloride (JP19/USP)
      D02408 Trimipramine maleate (JAN/USP)
    1179 Others
      D00606 Guanfacine hydrochloride (JAN/USP)
      D00252 Carbamazepine (JP19/USP/INN)
      D00710 Valproate sodium (USAN); Sodium valproate (JP19)
      D00354 Lamotrigine (JAN/USP/INN)
      D00777 Amantadine hydrochloride (JP19/USP)
      D00136 Haloperidol (JP19/USP/INN)
      D01898 Haloperidol decanoate (JAN/USP)
      D01482 Pipamperone hydrochloride (JAN)
      D01101 Bromperidol (JAN/USAN/INN)
      D04820 Lurasidone hydrochloride (JAN/USAN)
      D00283 Clozapine (JAN/USP/INN)
      D00454 Olanzapine (JAN/USP/INN)
      D00458 Quetiapine fumarate (JP19/USP)
      D02995 Asenapine maleate (JAN/USAN)
      D01226 Sulpiride (JP19/USAN/INN)
      D02208 Sultopride hydrochloride (JAN)
      D01522 Tiapride hydrochloride (JP19)
      D00801 Lithium carbonate (JP19/USP)
      D00426 Risperidone (JP19/USP/INN)
      D01548 Mosapramine hydrochloride (JAN)
      D01321 Zotepine (JAN/INN)
      D01164 Aripiprazole (JP19/USP/INN)
      D10516 Aripiprazole hydrate (JAN)
      D05339 Paliperidone (JAN/USP/INN)
      D05340 Paliperidone palmitate (JAN/USAN)
      D10309 Brexpiprazole (JAN/USAN/INN)
      D01514 Etizolam (JP19/INN)
      D01328 Clotiazepam (JP19/INN)
      D00672 Hydroxyzine hydrochloride (JP19/USP)
      D01096 Hydroxyzine pamoate (JP19/USP)
      D00811 Clomipramine hydrochloride (JP19/USP)
      D00809 Amitriptyline hydrochloride (JP19/USP)
      D00816 Nortriptyline hydrochloride (JP19/USP/INN)
      D01546 Dothiepin hydrochloride (USAN); Dosulepin hydrochloride (JAN)
      D00228 Amoxapine (JP19/USP/INN)
      D00818 Maprotiline hydrochloride (JP19/USP)
      D02260 Paroxetine hydrochloride hemihydrate (USP); Paroxetine hydrochloride hydrate (JP19)
      D00825 Sertraline hydrochloride (JAN/USP)
      D00824 Fluvoxamine maleate (JP19/USP)
      D02567 Escitalopram oxalate (JAN/USP)
      D01358 Mianserin hydrochloride (JAN/USAN)
      D00820 Trazodone hydrochloride (JAN/USP)
      D00563 Mirtazapine (JAN/USP/INN)
      D00821 Venlafaxine hydrochloride (JAN/USP)
      D01107 Milnacipran hydrochloride (JAN/USAN)
      D01179 Duloxetine hydrochloride (JAN/USP)
      D10185 Vortioxetine hydrobromide (JAN/USAN)
      D11793 Zuranolone (JAN/USAN/INN)
      D01296 Methylphenidate hydrochloride (JAN/USP)
      D00744 Pemoline (JAN/USAN/INN)
      D01832 Modafinil (JAN/USP/INN)
      D02574 Atomoxetine hydrochloride (JAN/USP)
      D04747 Lisdexamfetamine dimesylate (USAN); Lisdexamfetamine mesilate (JAN)
      D01051 Spiperone (JAN/USAN)
      D01176 Blonanserin (JP19/INN)
      D01468 Nemonapride (JAN/INN)
      D02034 Setiptiline maleate (JAN)
      D02035 Timiperone (JAN)
      D02371 Clocapramine hydrochloride hydrate (JP19)
      D02372 Perospirone hydrochloride hydrate (JP19)
  118 Common cold drugs
    1180 Common cold drugs
      D04044 Chlorpheniramine maleate, acetaminophen, salicylamide and anhydrous caffeine
      D04046 Salicylamide, acetaminophen, anhydrous caffeine and promethazine methylenedisalicylate
  119 Miscellaneous
    1190 Miscellaneous
      D00367 Mazindol (JAN/USP/INN)
      D03246 Mecobalamin (JP19/USAN)
      D09314 Ofatumumab (USAN/INN); Ofatumumab (genetical recombination) (JAN)
      D06886 Natalizumab (USAN/INN); Natalizumab (genetical recombination) (JAN)
      D03846 Dimethyl fumarate (JAN/USAN)
      D11154 Diroximel fumarate (JAN/USAN/INN)
      D10791 Nusinersen sodium (JAN)
      D11406 Risdiplam (JAN/USAN/INN)
      D09539 Gabapentin enacarbil (JAN/USAN/INN)
      D02716 Pregabalin (JP19/USAN/INN)
      D10790 Mirogabalin besylate (USAN); Mirogabalin besilate (JAN)
      D10424 Lasmiditan succinate (JAN/USAN)
      D10928 Erenumab (USAN/INN); Erenumab (genetical recombination) (JAN)
      D10936 Galcanezumab (USAN/INN); Galcanezumab (genetical recombination) (JAN)
      D11055 Fremanezumab (USAN/INN); Fremanezumab (genetical recombination) (JAN)
      D10663 Rimegepant sulfate (USAN); Rimegepant sulfate hydrate (JAN)
      D13026 Atogepant hydrate (JAN)
      D00559 Pramipexole dihydrochloride (USP); Pramipexole hydrochloride hydrate (JAN)
      D05768 Rotigotine (JAN/USAN/INN)
      D08170 Melatonin (JAN)
      D02689 Ramelteon (JAN/USAN/INN)
      D10082 Suvorexant (JAN/USAN)
      D11022 Lemborexant (JAN/USAN/INN)
      D11887 Daridorexant hydrochloride (JAN/USAN)
      D01179 Duloxetine hydrochloride (JAN/USP)
      D01914 Piracetam (JAN/USAN/INN)
      D00057 Citicoline (JP19/INN)
      D00670 Donepezil hydrochloride (JP19/USP)
      D07869 Donepezil (JAN/INN)
      D03822 Rivastigmine (JAN/USP/INN)
      D02173 Galantamine hydrobromide (JAN/USP)
      D04905 Memantine hydrochloride (JAN/USP)
      D11678 Lecanemab (USAN); Lecanemab (genetical recombination) (JAN)
      D11500 Donanemab (USAN/INN); Donanemab (genetical recombination) (JAN)
      D02780 Acamprosate calcium (JAN/USAN)
      D10812 Nalmefene hydrochloride hydrate (JAN)
      D00775 Riluzole (JAN/USP/INN)
      D08575 Tetrabenazine (JAN/INN)
      D10999 Valbenazine tosylate (USAN); Valbenazine tosilate (JAN)
      D01552 Edaravone (USAN/JP19/INN)
      D11811 Tofersen (JAN/USAN/INN)
      D06405 Nalfurafine hydrochloride (JAN/USAN)
      D02007 Protirelin tartrate hydrate (JP19)
      D00047 Taurine (JP19/USP/INN); Aminoethylsulfonic acid (JAN)
      D01925 Taltirelin hydrate (JP19)
      D12611 Vornorexant hydrate (JAN)
12 Agents affecting peripheral nervous system
  121 Local anesthetics
    1211 Aminobenzoate alkamine esters
      D00740 Procaine hydrochloride (JP19/USP)
    1212 Aminobenzoate alkyl esters
    1213 Dibucaines
    1214 Xylidines
      D00358 Lidocaine (JP19/USP/INN)
      D02086 Lidocaine hydrochloride (JAN/USP)
      D08127 Lidocaine hydrochloride monohydrate
      D01450 Bupivacaine hydrochloride (USP); Bupivacaine hydrochloride hydrate (JP19)
      D00738 Mepivacaine hydrochloride (JP19/USP)
      D04048 Ropivacaine hydrochloride (USP); Ropivacaine hydrochloride hydrate (JAN)
      D01287 Levobupivacaine hydrochloride (JAN/USAN)
      D04052 Epinephrine and lidocaine hydrochloride
    1215 Alkaloids
    1219 Others
      D01152 Oxethazaine (JP19/USAN); Oxetacaine (INN)
      D02740 Lidocaine and prilocaine
  122 Skeletal muscle relaxants
    1221 Mephenesins
    1222 Chlorzoxazons
    1223 Synthetic curares
    1224 Cholines
      D02275 Suxamethonium chloride hydrate (JP19)
    1225 Carbamates
      D00402 Methocarbamol (JAN/USP/INN)
      D00770 Chlorphenesin carbamate (JP19/USAN)
    1226 Alkaloids
    1229 Others
      D00765 Rocuronium bromide (JAN/USP/INN)
      D00783 Botulinum toxin type A (JAN)
      D10012 Incobotulinumtoxin A (JAN/USAN)
      D02064 Pridinol mesilate (JAN)
      D02274 Dantrolene sodium (USP); Dantrolene sodium hydrate (JP19)
  123 Autonomic nervous system agents
    1231 Quaternary ammoniums
      D00481 Propantheline bromide (JP19/USP/INN)
      D00720 Mepenzolate bromide (JP19/INN)
      D01228 Distigmine bromide (JP19/INN)
      D01001 Ambenonium chloride (JP19/INN)
      D01000 Bethanechol chloride (JP19/USP)
      D01875 Tiquizium bromide (JAN/INN)
    1232 Acetylcholines
      D00999 Acetylcholine chloride (JP19/USP/INN)
    1233 Neostigmines
      D00995 Neostigmine bromide (JAN/USP/INN)
      D00998 Neostigmine methylsulfate (JP19/USP)
      D00487 Pyridostigmine bromide (JP19/USP/INN)
      D09186 Neostigmine methylsulfate and atropine sulfate
    1234 Benzylimidazolines
    1235 Alkaloids
    1239 Others
      D01254 Tofisopam (JP19/INN)
  124 Antispasmodics
    1241 Diphenylglycolates
    1242 Atropines
      D02069 Atropine sulfate (JP19/USP)
      D01451 Scopolamine butylbromide (JP19)
    1243 Papaverines
      D02218 Papaverine hydrochloride (JP19/USP)
    1244 Magnesium salts
      D01108 Magnesium sulfate (USP); Magnesium sulfate hydrate (JP19)
      D02019 Magnesium sulfate hydrate and glucose
    1245 Alkaloids
      D04062 Scopolia extract (JP19); Scopolia extract powder (JP19)
    1249 Others
      D01165 Piperidolate hydrochloride (JAN)
      D02535 Timepidium bromide hydrate (JP19)
      D01748 Isoxsuprine hydrochloride (JP19/USP)
      D00241 Baclofen (JP19/USP/INN)
      D00776 Tizanidine hydrochloride (JP19/USP)
      D01671 Eperisone hydrochloride (JP19)
      D01259 Flopropione (JP19/INN)
      D01638 Afloqualone (JP19/INN)
      D04062 Scopolia extract (JP19); Scopolia extract powder (JP19)
  125 Diaphoretics, anhidrotics
    1251 Camphors
    1252 Pilocarpines
    1259 Others
      D10939 Glycopyrronium tosylate (USAN); Glycopyrronium tosilate hydrate (JAN)
      D10989 Sofpironium bromide (JAN/USAN/INN)
      D00722 Oxybutynin chloride (USP); Oxybutynin hydrochloride (JP19)
  129 Miscellaneous
    1290 Miscellaneous
      D00754 Thalidomide (JAN/USP/INN)
      D10012 Incobotulinumtoxin A (JAN/USAN)
      D10689 Amifampridine phosphate (JAN/USAN)
      D09674 Tafamidis meglumine (JAN/USAN)
      D10794 Patisiran sodium (JAN)
      D11916 Vutrisiran sodium (JAN)
      D10890 Difelikefalin acetate (JAN)
13 Agents affecting sensory organs
  131 Ophthalmic agents
    1311 Mydriatic agents
      D02069 Atropine sulfate (JP19/USP)
      D00511 Phenylephrine hydrochloride (JP19/USP)
      D01002 Cyclopentolate hydrochloride (JP19/USP)
      D00397 Tropicamide (JP19/USP/INN)
    1312 Miotic agents
      D01228 Distigmine bromide (JP19/INN)
      D02200 Pilocarpine hydrochloride (JP19/USP)
    1313 Ophthalmic local anesthetics
      D02086 Lidocaine hydrochloride (JAN/USP)
      D01768 Benoxinate hydrochloride (USP); Oxybuprocaine hydrochloride (JP19)
    1314 Ophthalmic aseptic astringents
      D01089 Boric acid (JP19/NF)
    1315 Ophthalmic cortisones
      D00292 Dexamethasone (JP19/USP/INN)
      D00975 Dexamethasone sodium phosphate (JAN/USP)
      D01510 Dexamethasone metasulfobenzoate sodium (JAN)
      D00980 Prednisolone acetate (JP19/USP/INN)
      D00972 Betamethasone sodium phosphate (JP19/USP)
      D01367 Fluorometholone (JP19/USP/INN)
    1316 Ophthalmic local vasoconstrictors
      D01021 Naphazoline nitrate (JP19)
    1317 Ophthalmic antibiotics
      D00884 Natamycin (USP/INN); Pimaricin (JP19)
      D00104 Chloramphenicol (JP19/USP/INN)
      D01063 Gentamicin sulfate (JP19/USP)
      D01739 Cefmenoxime hydrochloride (JP19/USP)
      D02134 Azithromycin hydrate (JP19)
      D00063 Tobramycin (JP19/USP)
      D01753 Dibekacin sulfate (JP19)
      D00208 Mitomycin (USP/INN); Mitomycin C (JP19)
    1318 Alkaloids
      D02069 Atropine sulfate (JP19/USP)
    1319 Others
      D00983 Triamcinolone acetonide (JP19/USP)
      D01121 Rebamipide (JP19/INN)
      D02069 Atropine sulfate (JP19/USP)
      D00526 Cromolyn sodium (USP); Sodium cromoglicate (JP19)
      D00166 Cyanocobalamin (JP19/USP/INN)
      D00603 Timolol maleate (JP19/USP)
      D00599 Carteolol hydrochloride (JP19/USP)
      D00598 Betaxolol hydrochloride (JP19/USP)
      D03354 Hyaluronate sodium (USAN); Purified sodium hyaluronate (JP19); Sodium hyaluronate (JAN)
      D00222 Acyclovir (USP); Aciclovir (JP19/INN)
      D04250 Fradiomycin sulfate and methylprednisolone
      D01730 Silver nitrate (JP19/USP)
      D00107 Tacrolimus (USP/INN); Tacrolimus hydrate (JP19)
      D00904 Diclofenac sodium (JP19/USP)
      D02076 Brimonidine tartrate (JAN/USAN)
      D01022 Oxymetazoline hydrochloride (JAN/USP)
      D00453 Ofloxacin (JP19/USP/INN)
      D00210 Norfloxacin (JP19/USP/INN)
      D00873 Lomefloxacin hydrochloride (JAN/USAN)
      D00588 Levofloxacin (USP); Levofloxacin hydrate (JP19)
      D00874 Moxifloxacin hydrochloride (JAN/USP)
      D00589 Gatifloxacin (USAN); Gatifloxacin hydrate (JP19)
      D01996 Tosufloxacin tosylate hydrate (JP19)
      D09574 Aflibercept (USAN/INN); Aflibercept (genetical recombination) (JAN); Aflibercept (genetical recombination) [Aflibercept biosimilar 1] (JAN); Aflibercept (genetical recombination) [Aflibercept biosimilar 2] (JAN); Aflibercept (genetical recombination) [Aflibercept biosimilar 3] (JAN); Aflibercept (genetical recombination) [Aflibercept biosimilar 4] (JAN)
      D00184 Cyclosporine (USP); Ciclosporin (JP19)
      D04078 Chondroitin sulfate sodium (JAN)
      D04114 Neostigmine methylsulfate and inorganic salt
      D01717 Levocabastine hydrochloride (JAN/USP)
      D01192 Olopatadine hydrochloride (JP19/USP)
      D01385 Ibudilast (JP19/INN)
      D01332 Ketotifen fumarate (JP19/USAN)
      D01713 Epinastine hydrochloride (JAN)
      D03243 Sodium borate (JP19/NF)
      D01578 Pranoprofen (JP19/INN)
      D05143 Nepafenac (JAN/USAN/INN)
      D03163 Bromfenac sodium (USAN); Bromfenac sodium hydrate (JP19)
      D04246 Fradiomycin sulfate and betamethasone sodium phosphate
      D01008 Apraclonidine hydrochloride (JAN/USP)
      D12437 Ripasudil hydrochloride and brimonidine tartrate
      D00653 Dorzolamide hydrochloride (JP19/USP)
      D00652 Brinzolamide (JAN/USP/INN)
      D10854 Brinzolamide and brimonidine tartrate
      D10512 Brinzolamide and timolol maleate
      D01025 Levobunolol hydrochloride (JAN/USP)
      D07505 Latanoprost and timolol maleate
      D08493 Dorzolamide hydrochloride and timolol maleate (JP19)
      D09815 Travoprost and timolol maleate
      D10298 Brimonidine tartrate and timolol maleate
      D10569 Tafluprost and timolol maleate
      D10804 Carteolol and latanoprost
      D00356 Latanoprost (JAN/USP/INN)
      D01452 Isopropyl unoprostone (JAN)
      D02724 Bimatoprost (JAN/USAN/INN)
      D01964 Travoprost (JAN/USP/INN)
      D06274 Tafluprost (JAN/USAN/INN)
      D11031 Netarsudil mesylate (USAN); Netarsudil mesilate (JAN)
      D10966 Omidenepag isopropyl (JAN)
      D10463 Ripasudil hydrochloride hydrate (JAN/USAN)
      D04081 Tropicamide and phenylephrine hydrochloride
      D07632 Chondroitin sulfate sodium and sodium hyaluronate
      D01162 Verteporfin (JAN/USP/INN)
      D05697 Ranibizumab (USAN/INN); Ranibizumab (genetical recombination) (JAN); Ranibizumab (genetical recombination) [Ranibizumab biosimilar 1] (JAN)
      D11083 Brolucizumab (USAN/INN); Brolucizumab (genetical recombination) (JAN)
      D11516 Faricimab (USAN/INN); Faricimab (genetical recombination) (JAN)
      D02706 Sodium gualenate hydrate (JAN)
      D04113 Boric acid and Inorganic salt
      D03635 Cysteamine hydrochloride (JAN/USAN)
      D11748 Avacincaptad pegol sodium (JAN/USAN)
      D03864 Diquafosol tetrasodium (USAN); Diquafosol sodium (JAN)
      D01089 Boric acid (JP19/NF)
      D00031 Oxiglutatione (JAN/INN)
      D01031 Helenien (JAN); Xantofyl palmitate (INN)
      D01088 Pemirolast potassium (JP19/USAN)
      D01100 Pirenoxine (JP19/INN)
      D01691 Nipradilol (JAN/INN)
      D01887 Bunazosin hydrochloride (JP19)
      D02027 Tranilast (JP19/USAN/INN)
      D03233 Acitazanolast hydrate (JAN)
      D04099 Erythromycin lactobionate and colistin sodium methanesulfonate
      D04106 Chloramphenicol and colistin sodium methanesulfonate (JP19)
      D04109 Glucose and inorganic salt
      D04285 Concentrated glycerin and fructose
      D07703 Hydroxyethyl cellulose, boric acid, dibasic sodium phosphate, potassium chloride, sodium chloride and dried sodium carbonate
      D07709 Polyvinyl alcohol and iodine
      D12617 Sepetaprost (JAN/INN)
      D12841 Motugivatrep (JAN/INN)
  132 Otic and nasal agents
    1321 Otolaryngologic inorganic salts
    1322 Otolaryngologic colloidal silver
    1323 Otolaryngologic antihistamines
    1324 Otolaryngologic vasoconstrictors
      D01021 Naphazoline nitrate (JP19)
      D01347 Tramazoline hydrochloride (JAN/USAN)
    1325 Otolaryngologic antibiotics
      D00104 Chloramphenicol (JP19/USP/INN)
      D01739 Cefmenoxime hydrochloride (JP19/USP)
      D02188 Fosfomycin sodium (JP19)
    1326 Alkaloids
    1329 Others
      D00975 Dexamethasone sodium phosphate (JAN/USP)
      D01510 Dexamethasone metasulfobenzoate sodium (JAN)
      D07073 Dexamethasone cipecilate (JAN/INN)
      D00305 Docusate sodium (USP); Sodium dioctyl sulfosuccinate (INN); Dioctyl sodium sulfosuccinate (JAN)
      D00972 Betamethasone sodium phosphate (JP19/USP)
      D00689 Beclomethasone dipropionate (USP); Beclometasone dipropionate (JP19)
      D03362 Trafermin (USAN/INN); Trafermin (genetical recombination) (JAN)
      D03325 Mometasone furoate hydrate (JAN)
      D06315 Fluticasone furoate (JAN/USAN/INN)
      D01708 Fluticasone propionate (JAN/USP)
      D00453 Ofloxacin (JP19/USP/INN)
      D00873 Lomefloxacin hydrochloride (JAN/USAN)
      D00588 Levofloxacin (USP); Levofloxacin hydrate (JP19)
      D01717 Levocabastine hydrochloride (JAN/USP)
      D04251 Tetrahydrozoline hydrochloride and prednisolone
      D01332 Ketotifen fumarate (JP19/USAN)
      D04246 Fradiomycin sulfate and betamethasone sodium phosphate
      D04252 Nicotinamide and papaverine hydrochloride
  133 Vertigo agents
    1331 Dimenhydrinates
      D00520 Dimenhydrinate (JP19/USP/INN)
    1332 Meclizines
    1333 Alkaloids
    1339 Others
      D01390 Isoproterenol hydrochloride (USP); dl-Isoprenaline hydrochloride (JAN)
      D01445 Ifenprodil tartrate (JP19)
      D01592 Betahistine mesilate (JP19)
      D01318 Diphenidol hydrochloride (USAN); Difenidol hydrochloride (JP19)
      D04259 Diphenhydramine hydrochloride and diprophylline
      D04261 Diphenhydramine salicylate and diprophylline
  139 Miscellaneous
    1390 Miscellaneous
      D09680 Teprotumumab (USAN/INN); Teprotumumab (genetical recombination) (JAN)
19 Other agents affecting nervous system and sensory organs
  190 Other agents affecting nervous system and sensory organs
    1900 Other agents affecting nervous system and sensory organs
      D00639 Mexiletine hydrochloride (JP19/USP)
      D11016 Aceneuramic acid (JAN/USAN)
      D11528 Viltolarsen (JAN/USAN)
      D12633 Delandistrogene moxeparvovec (USAN/INN)

2 Agents affecting individual organs
21 Cardiovascular agents
  211 Cardiotonics
    2111 Nikethamides
    2112 Camphors
    2113 Digitalis
      D00298 Digoxin (JP19/USP)
      D01240 Deslanoside (JP19/USP/INN)
      D02587 Metildigoxin (JP19)
    2114 Strophanthus
    2115 Caffeines
      D00528 Caffeine (USP); Anhydrous caffeine (JP19)
      D01453 Caffeine hydrate (JP19)
      D00691 Dyphylline (USP); Diprophylline (JAN/INN)
      D05429 Aminophylline hydrate (JP19)
      D02409 Caffeine and sodium benzoate (JP19)
    2116 Glycosides
    2117 Oriental bezoar
    2118 Alkaloids
      D01386 Ephedrine hydrochloride (JP19/USP)
    2119 Others
      D01573 Etilefrine hydrochloride (JP19)
      D01390 Isoproterenol hydrochloride (USP); dl-Isoprenaline hydrochloride (JAN)
      D02150 l-Isoprenaline hydrochloride (JP19)
      D00633 Dopamine hydrochloride (JP19/USP)
      D00632 Dobutamine hydrochloride (JP19/USP)
      D00417 Milrinone (JAN/USP/INN)
      D01238 Bucladesine sodium (JAN)
      D01065 Ubidecarenone (JP19/INN)
      D00047 Taurine (JP19/USP/INN); Aminoethylsulfonic acid (JAN)
      D01133 Pimobendan (JAN/USAN/INN)
      D01697 Colforsin daropate hydrochloride (JAN)
      D01903 Docarpamine (JAN/INN)
      D02042 Olprinone hydrochloride hydrate (JAN)
      D02614 Denopamine (JAN/INN)
  212 Antiarrhythmic agents
    2121 Procainamides
      D00477 Procainamide hydrochloride (JP19/USP)
    2122 Quinidines
      D02272 Quinidine sulfate (USP); Quinidine sulfate hydrate (JP19)
    2123 Beta blockers
      D00483 Propranolol hydrochloride (JP19/USP)
      D00432 Nadolol (JP19/USP/INN)
      D00599 Carteolol hydrochloride (JP19/USP)
      D00601 Metoprolol tartrate (JP19/USP)
      D00235 Atenolol (JP19/USP/INN)
      D00634 Bisoprolol fumarate (JP19/USP)
      D00644 Esmolol hydrochloride (JAN/USP)
      D01847 Landiolol hydrochloride (JAN/USAN)
      D01830 Arotinolol hydrochloride (JP19)
    2129 Others
      D00303 Disopyramide (JP19/USAN/INN)
      D00637 Disopyramide phosphate (JAN/USP)
      D02086 Lidocaine hydrochloride (JAN/USP)
      D00639 Mexiletine hydrochloride (JP19/USP)
      D01326 Aprindine hydrochloride (JP19/USAN)
      D00640 Propafenone hydrochloride (JP19/USP)
      D00638 Flecainide acetate (JP19/USP)
      D00636 Amiodarone hydrochloride (JP19/USP)
      D01455 Cifenline succinate (USAN); Cibenzoline succinate (JP19)
      D01026 Sotalol hydrochloride (JAN/USP)
      D00619 Verapamil hydrochloride (JP19/USP)
      D00631 Bepridil hydrochloride (USAN); Bepridil hydrochloride hydrate (JAN)
      D01554 Pilsicainide hydrochloride hydrate (JP19)
      D01785 Pirmenol hydrochloride hydrate (JAN)
      D01856 Nifekalant hydrochloride (JAN)
  213 Diuretics
    2131 Xanthine derivatives
    2132 Thiazides
      D00340 Hydrochlorothiazide (JP19/USP/INN)
      D00658 Trichlormethiazide (JP19/USP/INN)
    2133 Antialdosterones
      D00443 Spironolactone (JP19/USP/INN)
      D01943 Canrenoate potassium (USAN); Potassium canrenoate (JP19)
      D00386 Triamterene (JP19/USP/INN)
    2134 Carbonic anhydrase inhibitors
      D00218 Acetazolamide (JP19/USP/INN)
      D01196 Acetazolamide sodium (JAN)
    2135 Chlorbenzene sulfonamides
      D01877 Mefruside (JP19/USAN/INN)
    2136 Alkaloids
    2139 Others
      D00331 Furosemide (JP19/USP/INN)
      D00382 Torsemide (USP); Torasemide (JAN/INN)
      D01213 Tolvaptan (JP19/USAN/INN)
      D11659 Tolvaptan sodium phosphate (JAN)
      D00347 Isosorbide (JP19/USP/INN)
      D01323 Azosemide (JP19/USAN/INN)
  214 Antihypertensives
    2141 Ganglion blockers
    2142 Hydralazines
      D01302 Hydralazine hydrochloride (JP19/USP)
    2143 Rauwolfias
    2144 Angiotensin converting enzyme inhibitors
      D00251 Captopril (JP19/USP/INN)
      D00621 Enalapril maleate (JP19/USP)
      D00362 Lisinopril (USP); Lisinopril hydrate (JP19)
      D00624 Perindopril erbumine (JAN/USP)
      D00383 Trandolapril (JAN/USP/INN)
      D01667 Delapril hydrochloride (JAN/USAN)
      D01119 Temocapril hydrochloride (JP19/USAN)
      D01549 Imidapril hydrochloride (JP19)
      D01900 Alacepril (JP19/INN)
    2145 Methyldopas
      D00405 Methyldopa (USP); Methyldopa hydrate (JP19)
    2146 Alkaloids
    2149 Others
      D00515 Nitroglycerin (JP19/USP)
      D00604 Clonidine hydrochloride (JP19/USP)
      D00609 Prazosin hydrochloride (JP19/USP)
      D00608 Doxazosin mesylate (USP); Doxazosin mesilate (JP19)
      D01333 Urapidil (JP19/INN)
      D00614 Sodium nitroprusside (USP); Sodium nitroprusside hydrate (JAN)
      D00340 Hydrochlorothiazide (JP19/USP/INN)
      D00345 Indapamide (JP19/USP)
      D01115 Eplerenone (JP19/USAN/INN)
      D00483 Propranolol hydrochloride (JP19/USP)
      D00432 Nadolol (JP19/USP/INN)
      D00599 Carteolol hydrochloride (JP19/USP)
      D00601 Metoprolol tartrate (JP19/USP)
      D00598 Betaxolol hydrochloride (JP19/USP)
      D01369 Bevantolol hydrochloride (JAN/USAN)
      D02342 Bisoprolol (JAN/USAN/INN)
      D01741 Celiprolol hydrochloride (JAN/USAN)
      D00600 Labetalol hydrochloride (JP19/USP)
      D00255 Carvedilol (JP19/USP/INN)
      D00319 Felodipine (JP19/USP/INN)
      D00617 Nicardipine hydrochloride (JP19/USAN)
      D01908 Nilvadipine (JP19/USAN/INN)
      D01553 Manidipine hydrochloride (JP19)
      D01104 Barnidipine hydrochloride (JAN)
      D01173 Cilnidipine (JP19/INN)
      D00357 Losartan potassium (JP19/USP)
      D00400 Valsartan (JP19/USP/INN)
      D00523 Irbesartan (JP19/USP/INN)
      D00626 Candesartan cilexetil (JP19/USP)
      D00627 Telmisartan (JP19/USP/INN)
      D01204 Olmesartan medoxomil (JP19/USP)
      D07895 Losartan potassium and hydrochlorothiazide (JP19)
      D09197 Valsartan and hydrochlorothiazide (JP19)
      D10480 Irbesartan and trichlormethiazide
      D09196 Candesartan cilexetil and hydrochlorothiazide (JP19)
      D09219 Telmisartan and hydrochlorothiazide (JP19)
      D09745 Valsartan and amlodipine besilate
      D09743 Telmisartan and amlodipine besilate (JP19)
      D10243 Irbesartan and amlodipine besilate (JP19)
      D07569 Candesartan cilexetil and anmlodipine besylate (JP19)
      D10226 Sacubitril valsartan sodium hydrate (JAN)
      D10805 Telmisartan, amlodipine and hydrochlorothiazide
      D06412 Aliskiren fumarate (JAN/USAN)
      D00610 Terazosin hydrochloride (USP); Terazosin hydrochloride hydrate (JAN)
      D00605 Guanabenz acetate (JP19/USP)
      D01145 Azelnidipine (JP19/INN)
      D01469 Amosulalol hydrochloride (JP19)
      D01604 Efonidipine hydrochloride ethanolate (JAN)
      D01691 Nipradilol (JAN/INN)
      D01887 Bunazosin hydrochloride (JP19)
      D08864 Azilsartan (JAN/USAN/INN)
      D09594 Olmesartan medoxomil and azelnidipine
      D10524 Azilsartan and amlodipine besilate
      D10525 Valsartan and cilnidipine
      D10892 Esaxerenone (JAN/INN)
  215 Capillary stabilizers
    2150 Capillary stabilizers
  216 Vasoconstrictors
    2160 Vasoconstrictors
      D00511 Phenylephrine hydrochloride (JP19/USP)
      D01307 Midodrine hydrochloride (JP19/USP)
      D00451 Sumatriptan (JAN/USP/INN)
      D00676 Sumatriptan succinate (JAN/USP)
      D00674 Naratriptan hydrochloride (JAN/USP)
      D00415 Zolmitriptan (JAN/USP/INN)
      D00675 Rizatriptan benzoate (JAN/USP)
      D01973 Eletriptan hydrobromide (JAN/USAN)
  217 Vasodilators
    2171 Coronary dilators
      D00302 Dipyridamole (JP19/USP/INN)
      D00515 Nitroglycerin (JP19/USP)
      D00516 Isosorbide dinitrate (JP19/USP/INN)
      D00630 Isosorbide mononitrate (JP19/USP/INN)
      D02631 Dilazep dihydrochloride hydrate (JP19)
      D01220 Trapidil (JP19/INN)
      D01810 Nicorandil (JP19/USAN/INN)
      D01606 Trimetazidine hydrochloride (JP19)
      D00616 Diltiazem hydrochloride (JP19/USP)
      D00615 Amlodipine besylate (USP); Amlodipine besilate (JP19)
      D00437 Nifedipine (JP19/USP/INN)
      D00629 Nitrendipine (JP19/USAN/INN)
      D00619 Verapamil hydrochloride (JP19/USP)
    2172 Peripheral artery dilators
      D01748 Isoxsuprine hydrochloride (JP19/USP)
      D01882 Hepronicate (JAN/INN)
    2179 Others
      D02045 Benidipine hydrochloride (JP19)
      D00621 Enalapril maleate (JP19/USP)
      D00362 Lisinopril (USP); Lisinopril hydrate (JP19)
      D00626 Candesartan cilexetil (JP19/USP)
      D00517 Amyl nitrite (JP19/USP)
      D03328 Carperitide (USAN/INN); Carperitide (genetical recombination) (JAN)
  218 Hyperlipidemia agents
    2181 Linoleic acids
    2182 Lecithins
    2183 Clofibrates
      D00279 Clofibrate (JP19/USP/INN)
      D01366 Bezafibrate (JP19/USAN/INN)
      D00565 Fenofibrate (JP19/USP/INN)
      D10711 Pemafibrate (JAN)
    2189 Others
      D04267 Polyenephosphatidyl choline (JAN)
      D03343 Dextran sulfate sodium sulfur 5 (JP19); Dextran sulfate sodium sulfur 18 (JP19)
      D00434 Simvastatin (JP19/USP/INN)
      D00893 Pravastatin sodium (JP19/USP)
      D00892 Fluvastatin sodium (JAN/USP)
      D02258 Atorvastatin calcium (USP); Atorvastatin calcium hydrate (JP19)
      D01915 Rosuvastatin calcium (JP19/USP)
